# Kcnd1
Organism: Mus musculus
Protein name: A-type voltage-gated potassium channel KCND1

Ligands in cell-cell communication lists:
1. Il16 (Pro-interleukin-16): listed by Baccin 2020, Cain 2020, CellTalkDB, LIANA mouse consensus, OmniPath ligrecextra, Skelly 2018; Interleukin; secreted ligand; curators' verdict: not expressed; PMID 10479680